Npas3 (MGI:MGI:1351610)
Organism: Mus musculus
Type: Gene Ontology causal activity model

Annotated activities:
- Npas3 acts causally upstream of or within maternal behavior [PMID 15347806]
- Npas3 acts causally upstream of or within startle response [PMID 15347806]
- Npas3 acts causally upstream of or within locomotory behavior [PMID 15347806]
- Npas3 has protein binding; input Arnt [PMID 27782878]
Other statements:
- Npas3 (located in nucleus) [PMID 15347806]